Bmpr1b+Acvr2a
Organism: Mus musculus

Ligands in cell-cell communication lists:
1. Bmp2 (Bone morphogenetic protein 2): listed by CellChatDB v2; BMP signalling; secreted signaling; KEGG: mmu04350; PMID 26893264
2. Bmp4 (Bone morphogenetic protein 4): listed by CellChatDB v2; BMP signalling; secreted signaling; KEGG: mmu04350; PMID 26893264
3. Bmp5 (Bone morphogenetic protein 5): listed by CellChatDB v2; BMP signalling; secreted signaling; KEGG: mmu04350; PMID 26893264
4. Bmp6 (Bone morphogenetic protein 6): listed by CellChatDB v2; BMP signalling; secreted signaling; KEGG: mmu04350; PMID 26893264
5. Bmp7 (Bone morphogenetic protein 7): listed by CellChatDB v2; BMP signalling; secreted signaling; KEGG: mmu04350; PMID 26893264
6. Bmp8a (Bone morphogenetic protein 8A): listed by CellChatDB v2; BMP signalling; secreted signaling; KEGG: mmu04350; PMID 26893264
7. Bmp8b (Bone morphogenetic protein 8B): listed by CellChatDB v2; BMP signalling; secreted signaling; KEGG: mmu04350; PMID 26893264
8. Gdf5 (Growth/differentiation factor 5): listed by CellChatDB v2; BMP signalling; secreted signaling; KEGG: mmu04350; PMID 26893264
9. Gdf6 (Growth/differentiation factor 6): listed by CellChatDB v2; BMP signalling; secreted signaling; KEGG: mmu04350; PMID 26893264
10. Gdf7 (Growth/differentiation factor 7): listed by CellChatDB v2; BMP signalling; secreted signaling; KEGG: mmu04350; PMID 26893264